Transport, Outer Membrane in Escherichia coli BL21(DE3)
Subsystem of iEC1356_Bl21DE3, a genome-scale metabolic model of Escherichia coli BL21(DE3). It holds 46 reactions and 24 genes.
The model file names no subsystems; reactions are grouped by the subsystem or pathway that their identifiers have in BiGG, VMH, KEGG or MetaCyc, so a group may be only a fragment of its pathway.

reaction | equation | compartment | EC | gene rule | PMID
14GLUCANtexi: 1,4-alpha-D-glucan transport via diffusion (extracellular to periplasm) irreversible | 1,4-alpha-D-glucan [extracellular space] → 1,4-alpha-D-glucan [periplasm] | several | 2.4.1.161 | lamB [ECD_RS20565] | -
ACNAMtex: N-acetylneuraminate transport via diffusion (extracellular to periplasm) | N-Acetylneuraminate [extracellular space] ⇌ N-Acetylneuraminate [periplasm] | several | - | NanC [ECD_04178] or ECD_RS04955 or ECD_RS11120 | -
ADNtex: Adenosine transport via diffusion (extracellular to periplasm) | Adenosine [extracellular space] ⇌ Adenosine [periplasm] | several | - | ECD_RS01885 | -
ADOCBLtonex: Adenosylcobalimin transport via ton system (extermal) | Adenosylcobalamin [extracellular space] + H+ [periplasm] → Adenosylcobalamin [periplasm] + H+ [cytosol] | several | - | BtuB [ECD_03851] and (ECD_RS06540 and ECD_RS14975 and ECD_RS14980) | -
ARBTNtex: Aerobactin secretion (to extracellular) | Aerobactin minus Fe3 [periplasm] + H+ [periplasm] → Aerobactin minus Fe3 [extracellular space] + H+ [cytosol] | several | - | - | -
ARBTNtonex: Aerobactin transport via ton system (extracellular) | Aerobactin [extracellular space] + H+ [periplasm] → Aerobactin [periplasm] + H+ [cytosol] | several | - | - | -
CBItonex: Cobinamide transport via ton system (extermal) | Cobinamide [extracellular space] + H+ [periplasm] → Cobinamide [periplasm] + H+ [cytosol] | several | - | BtuB [ECD_03851] and (ECD_RS06540 and ECD_RS14975 and ECD_RS14980) | -
CBL1tonex: Cob(1)alamin transport via ton system (extermal) | Cob(I)alamin [extracellular space] + H+ [periplasm] → Cob(I)alamin [periplasm] + H+ [cytosol] | several | - | BtuB [ECD_03851] and (ECD_RS06540 and ECD_RS14975 and ECD_RS14980) | -
CMtpp: Chloramphenicol transport via TolC system | Chloramphenicol [periplasm] + H+ [periplasm] → Chloramphenicol [extracellular space] + H+ [cytosol] | several | - | (ECD_RS02165 and ECD_RS02160 and ECD_RS15125) or (ECD_RS02165 and ECD_RS12265 and ECD_RS15125) | -
DADNtex: Deoxyadenosine transport via diffusion (extracellular to periplasm) | Deoxyadenosine [extracellular space] ⇌ Deoxyadenosine [periplasm] | several | - | ECD_RS01885 | -
DCYTtex: Deoxycytidine transport via diffusion (extracellular to periplasm) | Deoxycytidine [extracellular space] ⇌ Deoxycytidine [periplasm] | several | - | ECD_RS01885 | -
DOXRBCNtpp: Doxorubicin transport via TolC system | Doxorubicin [periplasm] + H+ [periplasm] → Doxorubicin [extracellular space] + H+ [cytosol] | several | - | (ECD_RS02165 and ECD_RS02160 and ECD_RS15125) or (ECD_RS02165 and ECD_RS12265 and ECD_RS15125) | -
CUt3: Copper transport out via proton antiport | Cu+ [cytosol] + H+ [extracellular space] → Cu+ [extracellular space] + H+ [cytosol] | several | - | ECD_RS02700 and ECD_RS02705 and ECD_RS02710 and ECD_RS02715 | -
DDCAtexi: Fatty acid (dodecanoate) transport via facilitated irreversible diffusion (extracellular to periplasm) | Dodecanoate (n-C12:0) [extracellular space] → Dodecanoate (n-C12:0) [periplasm] | several | - | ECD_RS11755 | -
CPGNtonex: Coprogen transport via ton system (extracellular) | Coprogen [extracellular space] + H+ [periplasm] → Coprogen [periplasm] + H+ [cytosol] | several | - | ECD_RS05850 and (ECD_RS06540 and ECD_RS14975 and ECD_RS14980) | -
DURItex: Deoxyuridine transport via diffusion (extracellular to periplasm) | Deoxyuridine [extracellular space] ⇌ Deoxyuridine [periplasm] | several | - | ECD_RS01885 | -
FE3HOXtonex: Fe(III)hydroxamine transport via ton system (extracellular) | Fe(III)hydroxamate [extracellular space] + H+ [periplasm] → Fe(III)hydroxamate [periplasm] + H+ [cytosol] | several | - | ECD_RS00780 and (ECD_RS06540 and ECD_RS14975 and ECD_RS14980) | -
FE3DCITtonex: Ferric-dicitrate transport via ton system (extracellular) | Fe(III)dicitrate [extracellular space] + H+ [periplasm] → Fe(III)dicitrate [periplasm] + H+ [cytosol] | several | - | ECD_RS21900 and (ECD_RS06540 and ECD_RS14975 and ECD_RS14980) | -
FEENTERtonex: Fe-enterobactin transport via ton system (extracellular) | Fe-enterobactin [extracellular space] + H+ [periplasm] → Fe-enterobactin [periplasm] + H+ [cytosol] | several | - | ECD_RS02785 and (ECD_RS06540 and ECD_RS14975 and ECD_RS14980) | -
FUSAtpp: Fusidic acid transport via TolC system | Fusidic acid [periplasm] + H+ [periplasm] → Fusidic acid [extracellular space] + H+ [cytosol] | several | - | (ECD_RS02165 and ECD_RS02160 and ECD_RS15125) or (ECD_RS02165 and ECD_RS12265 and ECD_RS15125) | -
FECRMtonex: Ferrichrome transport via ton system (extracellular) | Ferrichrome [extracellular space] + H+ [periplasm] → Ferrichrome [periplasm] + H+ [cytosol] | several | - | ECD_RS00780 and (ECD_RS06540 and ECD_RS14975 and ECD_RS14980) | -
FEOXAMtonex: Ferroxamine transport via ton system (extracellular) | Generic ferrioxamine-Fe-III [extracellular space] + H+ [periplasm] → Generic ferrioxamine-Fe-III [periplasm] + H+ [cytosol] | several | - | ECD_RS00780 and (ECD_RS06540 and ECD_RS14975 and ECD_RS14980) | -
GLCtex_copy2: Glucose transport via diffusion (extracellular to periplasm) | D-Glucose [extracellular space] → D-Glucose [periplasm] | several | - | lamB [ECD_RS20565] | -
GUAtex: Guanine transport via diffusion (extracellular to periplasm) | Guanine [extracellular space] ⇌ Guanine [periplasm] | several | - | ECD_RS01885 | -
HDCAtexi: Hexadecanoate transport via facilitated irreversible diffusion (extracellular to periplasm) | Hexadecanoate (n-C16:0) [extracellular space] → Hexadecanoate (n-C16:0) [periplasm] | several | - | ECD_RS11755 | -
HDCEAtexi: Hexadecenoate transport via facilitated irreversible diffusion (extracellular to periplasm) | Hexadecenoate (n-C16:1) [extracellular space] → Hexadecenoate (n-C16:1) [periplasm] | several | - | ECD_RS11755 | -
INStex: Inosine transport via diffusion (extracellular to periplasm) | Inosine [extracellular space] ⇌ Inosine [periplasm] | several | - | ECD_RS01885 | -
MALTHXtexi: Maltohexaose transport via diffusion (extracellular to periplasm) irreversible | Maltohexaose [extracellular space] → Maltohexaose [periplasm] | several | - | lamB [ECD_RS20565] | -
MALTPTtexi: MaltopentaoseMaltotriose transport via diffusion (extracellular to periplasm) irreversible | Maltopentaose [extracellular space] → Maltopentaose [periplasm] | several | - | lamB [ECD_RS20565] | -
MALTTRtexi: Maltotriose transport via diffusion (extracellular to periplasm) irreversible | Maltotriose [extracellular space] → Maltotriose [periplasm] | several | - | lamB [ECD_RS20565] | -
MALTTTRtexi: MaltotetraoseMaltotriose transport via diffusion (extracellular to periplasm) irreversible | Maltotetraose [extracellular space] → Maltotetraose [periplasm] | several | - | lamB [ECD_RS20565] | -
MALTtexi: MaltoseMaltotriose transport via diffusion (extracellular to periplasm) irreversible | Maltose [extracellular space] → Maltose [periplasm] | several | - | lamB [ECD_RS20565] | -
MINOHPtexi: Myo-inositol phosphate transport via diffusion (extracellular to periplasm) | Myo-Inositol hexakisphosphate [extracellular space] → Myo-Inositol hexakisphosphate [periplasm] | several | - | - | -
MINCYCtpp: Minocycline transport via TolC system | H+ [periplasm] + Minocycline [periplasm] → H+ [cytosol] + Minocycline [extracellular space] | several | - | (ECD_RS02165 and ECD_RS02160 and ECD_RS15125) or (ECD_RS02165 and ECD_RS12265 and ECD_RS15125) | -
OCDCAtexi: Octadecanoate transport via facilitated irreversible diffusion (extracellular to periplasm) | Octadecanoate (n-C18:0) [extracellular space] → Octadecanoate (n-C18:0) [periplasm] | several | - | ECD_RS11755 | -
OCDCEAtexi: Octadecenoate (n-C18:1) transport via facilitated irreversible diffusion (extracellular to periplasm) | Octadecenoate (n-C18:1) [extracellular space] → Octadecenoate (n-C18:1) [periplasm] | several | - | ECD_RS11755 | -
PHEMEtiex: Protoheme transport irreversible out via diffusion (periplasm to extracellular) | Protoheme [periplasm] → Protoheme [extracellular space] | several | - | - | -
TTDCEAtexi: Tetradecenoate transport via facilitated irreversible diffusion (extracellular to periplasm) | Tetradecenoate (n-C14:1) [extracellular space] → Tetradecenoate (n-C14:1) [periplasm] | several | - | ECD_RS11755 | -
TTRCYCtpp: Tetracycline transport via TolC system | H+ [periplasm] + Tetracycline [periplasm] → H+ [cytosol] + Tetracycline [extracellular space] | several | - | (ECD_RS02165 and ECD_RS02160 and ECD_RS15125) or (ECD_RS02165 and ECD_RS12265 and ECD_RS15125) | -
TTDCAtexi: Tetradecanoate transport via facilitated irreversible diffusion (extracellular to periplasm) | Tetradecanoate (n-C14:0) [extracellular space] → Tetradecanoate (n-C14:0) [periplasm] | several | - | ECD_RS11755 | -
URItex: Uridine transport via diffusion (extracellular to periplasm) | Uridine [extracellular space] ⇌ Uridine [periplasm] | several | - | ECD_RS01885 | -
FE3DHBZStonex: Ferric 2,3-dihydroxybenzoylserine transport via ton system (extracellular) | Ferric 2,3-dihydroxybenzoylserine [extracellular space] + H+ [periplasm] → Ferric 2,3-dihydroxybenzoylserine [periplasm] + H+ [cytosol] | several | - | (ECD_RS04160 and (ECD_RS06540 and ECD_RS14975 and ECD_RS14980)) or (ECD_RS10815 and (ECD_RS06540 and ECD_RS14975 and ECD_RS14980)) | -
NOVBCNtex: Novobiocin transport via diffusion (extracellular to periplasm) | Novobiocin [extracellular space] ⇌ Novobiocin [periplasm] | several | - | none (spontaneous) | -
NOVBCNtpp: Novobiocin transport via TolC system | H+ [periplasm] + Novobiocin [periplasm] → H+ [cytosol] + Novobiocin [extracellular space] | several | - | (ECD_RS02165 and ECD_RS02160 and ECD_RS15125) or (ECD_RS02165 and ECD_RS12265 and ECD_RS15125) | -
RFAMPtex: Rifampin transport via diffusion (extracellular to periplasm) | Rifampin [extracellular space] ⇌ Rifampin [periplasm] | several | - | none (spontaneous) | -
RFAMPtpp: Rifampin transport via TolC system | H+ [periplasm] + Rifampin [periplasm] → H+ [cytosol] + Rifampin [extracellular space] | several | - | (ECD_RS02165 and ECD_RS02160 and ECD_RS15125) or (ECD_RS02165 and ECD_RS12265 and ECD_RS15125) | -

Genes: lamB, NanC, ECD_RS04955, ECD_RS11120, ECD_RS01885, BtuB, ECD_RS06540, ECD_RS14975, ECD_RS14980, ECD_RS02165, ECD_RS02160, ECD_RS15125, ECD_RS12265, ECD_RS02700, ECD_RS02705, ECD_RS02710, ECD_RS02715, ECD_RS11755, ECD_RS05850, ECD_RS00780, ECD_RS21900, ECD_RS02785, ECD_RS04160, ECD_RS10815